Curated chemical-gene interactions, Comparative Toxicogenomics Database
Organism: Homo sapiens

Interactions in context:
- CALCA protein alternative form results in decreased abundance of the compound (PMID 12024109)
- TNF protein results in increased abundance of the compound (PMID 1993070)

Compound: 6-Ketoprostaglandin F1 alpha (MeSH D015121)
